Caption: The calculated pathway from arbutin to pyruvate after adding demand reactions. Without the demand reaction for hydroquinone, no pathway from arbutin to pyruvate can be obtained as hydroquinone cannot be balanced. g6p: D-Glucose 6-phosphate; 6pgl: 6-Phospho-D-glucono-1,5-lactone; 6pgc: 6-Phospho-D-gluconate; 2ddg6p: 2-Dehydro-3-deoxy-D-gluconate 6-phosphate; g3p: Glyceraldehyde 3-phosphate; 13dpg: 3-Phospho-D-glyceroyl phosphate; 3pg: 3-Phospho-D-glycerate; 2pg: D-glycerate 2-phosphate; pep: Phosphoenolpyruvate
Paper: Global connectivity in genome-scale metabolic networks revealed by comprehensive FBA-based pathway analysis. Yajie Gao, et al. BMC Microbiol. 2021;21:292. PMC8543872, F3
Pathway figure: Global connectivity in genome-scale metabolic networks revealed by comprehensive FBA-based pathway analysis
